MNXR173568: R08588

Reaction: dehypoxanthine futalosine (MNXM3255) = cyclic dehypoxanthinylfutalosinate (MNXM7216)
Not balanced or not checked.
Compounds:
- dehypoxanthine futalosine (MNXM3255; metacycM:CPD-10484), C14H15O7, charge -1, SMILES O=C([O-])C1=CC(C(=O)CC[C@H]2O[C@@H](O)[C@H](O)[C@@H]2O)=CC=C1
- cyclic dehypoxanthinylfutalosinate (MNXM7216; chebi:64270), C14H13O7, charge -1, SMILES O=C([O-])C1=CC=C2C(=C1)C(=O)CC[C@@]21OC(O)[C@H](O)[C@@H]1O
EC numbers: 1.21.-.-

The same reaction in each source database:
- ModelSEED rxn15754 (R08588): Dehypoxanthine futalosine = 2 H+ + Cyclic de-hypoxanthine futalosine
